References for The CidA/LrgA Holin (CidA/LrgA Holin) Family (TC 1.E.14)
============================================================

Ahn, S.J., M.D. Qu, E. Roberts, R.A. Burne, and K.C. Rice. (2012). Identification of the Streptococcus mutans LytST two-component regulon reveals its contribution to oxidative stress tolerance. BMC Microbiol 12: 187.
Bayles, K.W. (2003). Are the molecular strategies that control apoptosis conserved in bacteria? Trends Microbiol. 11: 306-311.
Brunskill, E.W. and K.W. Bayles. (1996). Identification of LytSR-regulated genes from Staphylococcus aureus. J. Bacteriol. 178: 5810-5812.
Chen, Y., K. Gozzi, F. Yan, and Y. Chai. (2015). Acetic Acid Acts as a Volatile Signal To Stimulate Bacterial Biofilm Formation. MBio 6: e00392.
Desvaux, M., A. Khan, S.A. Beatson, A. Scott-Tucker, and I.R. Henderson. (2005). Protein secretion systems in Fusobacterium nucleatum: genomic identification of Type 4 piliation and complete Type V pathways brings new insight into mechanisms of pathogenesis. Biochim. Biophys. Acta. 1713: 92-112.
Endres, J.L., S.S. Chaudhari, X. Zhang, J. Prahlad, S.Q. Wang, L.A. Foley, S. Luca, J.L. Bose, V.C. Thomas, and K.W. Bayles. (2022). The Staphylococcus aureus CidA and LrgA Proteins Are Functional Holins Involved in the Transport of By-Products of Carbohydrate Metabolism. mBio e0282721. [Epub: Ahead of Print]
Fischer A., Kambara K., Meyer H., Stenz L., Bonetti EJ., Girard M., Lalk M., Francois P. and Schrenzel J. (2014). GdpS contributes to Staphylococcus aureus biofilm formation by regulation of eDNA release. Int J Med Microbiol. 304(3-4):284-99.
Laabei, M. and S. Duggan. (2022). CidA and LrgA: a "Hole" Lot More than Programmed Cell Death. mBio 13: e0076122.
Lee, J.H., Y.G. Kim, S. Yong Ryu, and J. Lee. (2016). Calcium-chelating alizarin and other anthraquinones inhibit biofilm formation and the hemolytic activity of Staphylococcus aureus. Sci Rep 6: 19267.
Moormeier, D.E., J.L. Endres, E.E. Mann, M.R. Sadykov, A.R. Horswill, K.C. Rice, P.D. Fey, and K.W. Bayles. (2013). Use of microfluidic technology to analyze gene expression during Staphylococcus aureus biofilm formation reveals distinct physiological niches. Appl. Environ. Microbiol. 79: 3413-3424.
Nguyen-Vo, T.P., S. Ko, H. Ryu, J.R. Kim, D. Kim, and S. Park. (2020). Systems evaluation reveals novel transporter YohJK renders 3-hydroxypropionate tolerance in Escherichia coli. Sci Rep 10: 19064.
Patton, T.G., K.C. Rice, M.K. Foster, and K.W. Bayles. (2005). The Staphylococcus aureus cidC gene encodes a pyruvate oxidase that affects acetate metabolism and cell death in stationary phase. Mol. Microbiol. 56: 1664-1674.
Ranjit, D.K., J.L. Endres, and K.W. Bayles. (2011). Staphylococcus aureus CidA and LrgA proteins exhibit holin-like properties. J. Bacteriol. 193: 2468-2476.
Sharma-Kuinkel, B.K., E.E. Mann, J.S. Ahn, L.J. Kuechenmeister, P.M. Dunman, and K.W. Bayles. (2009). The Staphylococcus aureus LytSR two-component regulatory system affects biofilm formation. J. Bacteriol. 191: 4767-4775.
van den Esker, M.H., &.#.1.9.3.;.T. Kovács, and O.P. Kuipers. (2016). YsbA and LytST are essential for pyruvate utilization in Bacillus subtilis. Environ Microbiol. [Epub: Ahead of Print]
Yang, S.J., K.C. Rice, R.J. Brown, T.G. Patton, L.E. Liou, Y.H. Park, and K.W. Bayles. (2005). A LysR-type regulator, CidR, is required for induction of the Staphylococcus aureus cidABC operon. J. Bacteriol. 187: 5893-5900.